Causal activity model. Organism: Mus musculus.

1. protein kinase activity, enabled by Cdkl5 [sequence orthology: PMID 27466189]
   is causally upstream of or within protein localization to nucleus [mutant phenotype: PMID 27466189]

Gene products: Cdkl5

Model: enabled by Cdkl5 Mmus